Organism: Citrobacter koseri (strain ATCC BAA-895 / CDC 4225-83 / SGSC4696)

Member: L-rhamnose mutarotase, gene rhaM (CKO_03106), UniProt A8AL34, EC 5.1.3.32
  alpha-L-rhamnose = beta-L-rhamnose [RHEA:25584]
  Location: Cytoplasm
  Function: Involved in the anomeric conversion of L-rhamnose.
  Evidence for the pathway: by sequence model

Pathway: L-rhamnose metabolism (carbohydrate metabolism) in Citrobacter koseri (strain ATCC BAA-895 / CDC 4225-83 / SGSC4696).
